Organisms with evidence: Oryza sativa Japonica Group
Source: MetaCyc

Reactions in order:
1. gibberellin A12 + a reduced [NADPH-hemoprotein reductase] + oxygen => 16α, 17-epoxy gibberellin A12 + an oxidized [NADPH-hemoprotein reductase] + H2O (EC 1.14.14.-)
   enzyme: gibberellin A12 16α,17 epoxidase [Oryza sativa], encoded by CYP714D1 (Os05g0482400); located in endoplasmic reticulum membrane
2. 16α, 17-epoxy gibberellin A12 => 16,17-dihydro-16α,17-dihydroxy gibberellin A12
   no enzyme is linked to this step in the database
3. gibberellin A4 + a reduced [NADPH-hemoprotein reductase] + oxygen => 16α,17-epoxy gibberellin A4 + an oxidized [NADPH-hemoprotein reductase] + H2O (EC 1.14.14.-)
   enzyme: gibberellin A4 16α,17 epoxidase [Oryza sativa], encoded by CYP714D1 (Os05g0482400); located in endoplasmic reticulum membrane
4. 16α,17-epoxy gibberellin A4 => 16,17-dihydro-16α,17-dihydroxy gibberellin A4
   no enzyme is linked to this step in the database
5. gibberellin A9 + a reduced [NADPH-hemoprotein reductase] + oxygen => 16α, 17-epoxy gibberellin A9 + an oxidized [NADPH-hemoprotein reductase] + H2O (EC 1.14.14.-)
   enzyme: gibberellin A9 16α,17 epoxidase [Oryza sativa], encoded by CYP714D1 (Os05g0482400); located in endoplasmic reticulum membrane
6. 16α, 17-epoxy gibberellin A9 => 16, 17-dihydro-16α, 17-dihydroxy gibberellin A9
   no enzyme is linked to this step in the database

Genes (1): CYP714D1

This is the pathway gibberellin inactivation III (epoxidation)

Identifier: PWY-6494
Synonyms: gibberellin 16α, 17-epoxidation
Pathway class: Gibberellin Degradation; Gibberellin Inactivation; Metabolic Clusters
Expected taxonomic range: Viridiplantae
References: PMID 19560174, 12475622, 19825541, 11986764, 5638147, 16399803

Summary:
General Background

At the time of this review, over 130 fully characterized gibberellins (starting with GA1 [PMID 5638147]) have been identified in more than a hundred vascular plant species, seven bacteria and seven fungi [PMID 11986764]. Of these gibberellins only a few have biological activity. Many of the GAs identified early in the history of the discovery of these hormones are the ones which possess the highest biological activity. These include GA1, GA3, GA4, GA5, GA6 and GA7. GA1 is the most active GA for stem elongation in Zea mays and Pisum sativum, while GA4 is the most active GA in Cucurbitaceae and in Arabidopsis thaliana. GA3 (gibberellic acid), on the other hand, has been identified in more than 40 plants and is the major GA in the fungus Fusarium fujikuroi. GA3 is used commercially to promote seed germination, stem elongation and fruit growth [PMID 12475622].

Gibberellins are diterpenes which, in higher plants, are synthesized in the plastids from glyceraldehyde-3-phosphate and pyruvate via the isopentenyl diphosphate (IPP). They all have either 19 or 20 carbon units grouped into either four or five ring systems (see C20-gibberellin skeleton and C19-gibberellin skeleton, respectively).

Active gibberellins show many physiological effects, each depending on the type of gibberellin present as well as the species of plant. Some of the physiological processes stimulated by gibberellins are: i) stimulation of stem elongation by stimulating cell division and elongation, ii) stimulation of bolting/flowering in response to long days, iii) interruption of seed dormancy in plants requiring stratification or light to induce germination, iv) stimulation of enzyme production (α-amylases) in germinating cereal grains for mobilization of seed reserves, v) induction of maleness in dioecious flowers (sex expression), vi) parthenocarpic (seedless) fruit development, and vii) delay of senescence in leaves and citrus fruits.

Given the important roles that GAs play in plant growth and development, several levels of regulation are used to carefully control the level and types of bioactive GAs present in various tissues. Direct chemical modifications to gibberellins including oxidation (see gibberellin inactivation I (2β-hydroxylation)) methylation (gibberellin inactivation II (methylation)), and epoxidation (this pathway) may be used to reduce the levels of bioactive GAs.

About This Pathway

Gibberellin epoxidation is believed to inactivate bioactive GAs and their precursors [PMID 16399803]. The existence of this pathway is supported by the identification of an enzyme from rice, CYP714D1, that can catalyze GA epoxidation in vitro [PMID 16399803]. In addition, there is also evidence that the transcript expression pattern of a putative 16α, 17 gibberellin epoxidase in Lolium temulentum may be correlated with a selective reduction in the level of active GA1 and GA4 just below the shoot apex in this species [PMID 19825541]. Although the epoxy forms of GA have not been detected in rice plants to date, their putative dihydroxy derivatives, such as, 16,17-dihydro-16α,17-dihydroxy gibberellin A4, have been found in a number of plant species, including rice, Pisum sativum, Lupinus albus, Malus domestica (see refs in [PMID 16399803]) and Lolium temulentum [PMID 19825541]. Although these dihydroxy compounds can be produced spontaneously in vitro by exposure to acids such as acetic acid during the compound analysis process [PMID 16399803], it is likely that they are also produced in vivo through the activity of an epoxy-hydrolase or other enzyme.

Although gibberellins are produced by a number of fungi (for example, see gibberellin biosynthesis IV (Gibberella fujikuroi)) and bacteria, there is no evidence to date of GA epoxide formation in these species, and it may be unlikely to occur in organisms where GA does not play a role as an endogenous signaling molecule that needs to be selectively inactivated [PMID 19560174].

It is interesting to note that CYP714D1 -mediated epoxidation can occur in vitro both on the biologically active gibberellin A4 as well as the gibberellin A12 precursor compound that is produced very early in the GA biosynthetic pathway. This indicates that epoxidation may be used to inactivate specific GAs that are involved in particular processes, or it may be used to more globally shut down GA signaling by acting on upstream compounds. Work in additional plant species will be required to gain a better understanding of the specificity and functional role of GA epoxidation in GA metabolism. Given the important role that the CYP714D1/EUI GA epoxidase plays in regulating internode elongation and facilitating hybrid rice production (see refs in [PMID 16399803]) this mechanism of GA regulation is likely to be subject to further study.
